Organism: Homo sapiens

Regulation collected from pathway and interaction resources:
FGF21 (Fibroblast growth factor 21) represses transcription of [this gene product] [TransmiR; PMID 27905947]
MYCN (N-myc proto-oncogene protein) represses transcription of [this gene product] [TransmiR; PMID 27167114]
NFYA (Nuclear transcription factor Y subunit alpha) represses transcription of [this gene product] [TransmiR; PMID 27199118]
NKX2-1 (Homeobox protein Nkx-2.1) induces transcription of [this gene product] [TransmiR; PMID 23625920]
TTF1 (Transcription termination factor 1) induces transcription of [this gene product] [TransmiR; PMID 23625920]

Target: hsa-miR-33a-5p
Identifier: MIMAT0000091